Pathway figure: ZTF-8 Interacts with the 9-1-1 Complex and Is Required for DNA Damage Response and Double-Strand Break Repair in the C. elegans Germline
Paper: ZTF-8 Interacts with the 9-1-1 Complex and Is Required for DNA Damage Response and Double-Strand Break Repair in the C. elegans Germline. Hyun-Min Kim, et al. PLoS Genet. 2014 Oct;10(10):e1004723. PMC4199516, Figure 9
Text mining of the figure suggests these Caenorhabditis elegans genes: ztf-8, atl-1, mrt-2, chk-1, chk-2, cep-1, rad-51, hpr-9

Caption: DNA damage induces DNA replication arrest and DSB repair in the germline. First, stalled replication forks in mitotic dividing cells induce the S-phase cell cycle checkpoint via activation of the ATL-1- and CHK-1-dependent pathway. Second, programmed meiotic DSBs will be repaired by homologous recombination, whereas persistent unrepaired DSBs and/or aberrant recombination intermediates will be removed by apoptosis via activation of the CEP-1/p53-mediated DNA damage checkpoint. ZTF-8 participates both in the activation of the DNA damage checkpoint and in DSBR. We propose that ZTF-8 acts via the 9-1-1 complex in transducing DNA damage signaling for repair of both mitotic and meiotic DSBs and meiotic germ cell apoptosis.
